Notes copied from Eukaryotic_ribosome:
Cirhin clusters with mitoch. functions in insect genomes
Conserved oligomeric Golgi complex component 8 and NIP7-fusion in Xenopus
Treacle protein-cluster with S14e in mammals (do not come as cluster in this spreadsheet.
Cirhin-cluster with hyaluronan sysnthase in ammals



Biochem Biophys Res Commun. 2002 Mar 8;291(4):829-37. Links
Hyaluronan binding protein 1 (HABP1)/C1QBP/p32 is an endogenous substrate for MAP kinase and is translocated to the nucleus upon mitogenic stimulation.Majumdar M, Meenakshi J, Goswami SK, Datta K.
Biochemistry Laboratory, Jawaharlal Nehru University, New Delhi-110 067, India.

The role of hyaluronan binding protein 1 (HABP1) in cell signaling was investigated and in vitro kinase assay demonstrated that it is a substrate for MAP kinase. Phosphorylation of endogenous HABP1 was also observed following treatment of J774 cells with PMA. HABP1 was coimmunoprecipitated with activated ERK, confirming their physical interaction in the cellular context. Upon PMA stimulation of normal rat fibroblast (F111) and transformed (HeLa) cells, the HABP1 level in the cytoplasm gradually decreased with a parallel increase in the nucleus. In HeLa cells, within 6 h of PMA treatment, HABP1 was completely translocated to the nucleus, which was prevented by PD98059, a selective inhibitor of ERK. We also observed that the nuclear translocation of HABP1 is concurrent with that of ERK, suggesting that ERK activation is a requirement for the translocation of HABP1. It is thus established for the first time that HABP1 is a substrate for ERK and an integral part of the MAP kinase cascade.

PMID: 11866440 [PubMed - indexed for MEDLINE]

Cyclin G is aalso induced by p53(Cancer Res. 2006 Mar 15;66(6):3137-44.)

These are the curators' notes on the SEED subsystem eukaryotic rRNA modification and related functions.